Organism: Homo sapiens

Steps (the source gives no order):

Step 1. Transport
Moves between compartments (not named in the source): STAT5B
References, PMID: 10720694

Step 2. Transport
Reaction: STAT1:STAT3 [cytoplasm] => STAT1:STAT3 [Nucleus]
Where:
  STAT1:STAT3 = complex of STAT1, STAT3
References, PMID: 10720694

Step 3. Transport
Moves between compartments (not named in the source): PRKCZ
References, PMID: 10321988

Step 4. Binding
Participants: GAB1, GRB2
References, PMID: 11402314

Step 5. Transport
Moves between compartments (not named in the source): FOXO3
References, PMID: 11278373, 11750880

Step 6. Transport
Reaction: STAT5A:STAT5B [cytoplasm] => STAT5A:STAT5B [Nucleus]
Where:
  STAT5A:STAT5B = complex of STAT5A, STAT5B
References, PMID: 10720694

Step 7. Binding
Participants: GRB2, SOS1
References, PMID: 11750880

Step 8. Binding
Participants: SOCS1, MPL
References, PMID: 10517496

Step 9. Binding
Participants: GRB2, CBL
References, PMID: 8950973, 8695851, 7488109

Step 10. Binding
Participants: PTPN11, JAK1
References, PMID: 8541543

Step 11. Binding
Participants: GRB2, VAV1
References, PMID: 9108397, 11750880

Step 12. Binding
Participants: SHC1, PTPN6
References, PMID: 8541543

Step 13. Binding
Participants: MPL, JAK2
References, PMID: 10918061, 10224114, 7534285

Step 14. Binding
Participants: MPL, PTPN11
References, PMID: 8541543

Step 15. Binding
Participants: TEC, VAV1
References, PMID: 9091296

Step 16. Transport
Moves between compartments (not named in the source): TP53
References, PMID: 9373250

Step 17. Binding
Participants: CRKL, STAT5B
References, PMID: 10720694, 9845531

Step 18. Binding
Participants: INPP5D, GAB1
References, PMID: 11402314

Step 19. Binding
Participants: STAT5A, STAT5B
References, PMID: 10720694

Step 20. Binding
Participants: PTPN11, PTPN6
References, PMID: 8541543

Step 21. Binding
Participants: PIK3R1:PIK3R2 [cytoplasm], PTPN11
Where:
  PIK3R1:PIK3R2 = complex of PIK3R1, PIK3R2
References, PMID: 11535599, 11054408

Step 22. Binding
Participants: PTPN11, JAK2
References, PMID: 8541543

Step 23. Binding
Participants: MPL, IRS2
References, PMID: 11054408

Step 24. Binding
Participants: STAT5B, POU2F1
References, PMID: 14645506

Step 25. Binding
Participants: STAT5A, POU2F1
References, PMID: 14645506

Step 26. Binding
Participants: INPP5D, GAB2
References, PMID: 11402314

Step 27. Binding
Participants: HRAS, RAF1
References, PMID: 11535599, 11283246

Step 28. Binding
Participants: PIK3R1:PIK3R2 [cytoplasm], IRS2
References, PMID: 11054408, 11402314

Step 29. Binding
Participants: CRKL, STAT5A:STAT5B [cytoplasm]
References, PMID: 10720694

Step 30. Transport
Moves between compartments (not named in the source): PRKCD
References, PMID: 10321988

Step 31. Binding
Participants: THPO, MPL
References, PMID: 10460590, 10736563, 8202160

Step 32. Binding
Participants: STAT1, STAT3
References, PMID: 10720694

Step 33. Transport
Moves between compartments (not named in the source): STAT5A
References, PMID: 10720694

Step 34. Binding
Participants: GATA1, STAT3
References, PMID: 15673499

Step 35. Binding
Participants: STAT5B, CRK
References, PMID: 11097834

Step 36. Binding
Participants: GAB2, PTPN11
References, PMID: 11535599, 11054408

Step 37. Binding
Participants: GAB1, PTPN11
References, PMID: 11376875

Step 38. Binding
Participants: PIK3R1:PIK3R2 [cytoplasm], MPL
References, PMID: 7534285

Step 39. Transport
Moves between compartments (not named in the source): STAT1
References, PMID: 10720694

Step 40. Binding
Participants: SHC1, LYN
References, PMID: 12495897

Step 41. Binding
Participants: STAT1, IRF2
References, PMID: 15778351

Step 42. Binding
Participants: GAB2, PIK3R1:PIK3R2 [cytoplasm]
References, PMID: 11054408, 11402314

Step 43. Transport
Moves between compartments (not named in the source): PRKCE
References, PMID: 11356906

Step 44. Binding
Participants: GAB1, PIK3R1:PIK3R2 [cytoplasm]
References, PMID: 11402314, 11376875

Step 45. Binding
Participants: CBL, PIK3R1:PIK3R2 [cytoplasm]
References, PMID: 8632906, 9119889, 11750880

Step 46. Binding
Participants: GAB2, SHC1
References, PMID: 11402314

Step 47. Transport
Moves between compartments (not named in the source): STAT3
References, PMID: 10720694

Step 48. Binding
Participants: MPL
References, PMID: 11750880

Step 49. Binding
Participants: STAT5A, CRK
References, PMID: 11097834

Step 50. Binding
Participants: GRB2, SHC1
References, PMID: 7795229, 11874466, 7488109

Step 51. Binding
Participants: GAB1, SHC1
References, PMID: 11402314

Step 52. Binding
Participants: SHC1, PTPN11
References, PMID: 8541543

Step 53. Binding
Participants: ZFPM1, GATA1
References, PMID: 11675338

Step 54. Binding
Participants: GRB2, GAB2
References, PMID: 11402314

Step 55. Phosphorylation
Reaction: MAPK1 => MAPK1 {phosphorylated residue} [cytoplasm]
Catalysed by: MAP2K2
References, PMID: 10438715

Step 56. Phosphorylation
Reaction: STAT3 => STAT3 {phosphorylated residue} [cytoplasm]
Catalysed by: JAK2
References, PMID: 10224114

Step 57. Phosphorylation
Reaction: SHC1 => SHC1 {phosphorylated residue} [cytoplasm]
Catalysed by: JAK2
References, PMID: 10224114, 8978680

Step 58. Phosphorylation
Reaction: MAPK1 => MAPK1 {phosphorylated residue} [cytoplasm]
Catalysed by: MAP2K1
References, PMID: 10438715

Step 59. Phosphorylation
Reaction: JAK2 => JAK2 {phosphorylated residue} [cytoplasm]
Catalysed by: JAK2
References, PMID: 7780132, 11980901, 10720694, 11750880

Step 60. Phosphorylation
Reaction: GAB1 => GAB1 {phosphorylated residue} [cytoplasm]

Step 61. Phosphorylation
Reaction: MAP2K1 => MAP2K1 {phosphorylated residue} [cytoplasm]
Catalysed by: RAF1
References, PMID: 11283246

Step 62. Phosphorylation
Reaction: MAP2K1 => MAP2K1 {phosphorylated residue} [cytoplasm]
Catalysed by: PRKCZ
References, PMID: 11535599

Step 63. Phosphorylation
Reaction: MPL => MPL {phosphorylated residue} [cytoplasm]
Catalysed by: JAK2
References, PMID: 10979953

Step 64. Phosphorylation
Reaction: MAPK3 => MAPK3 {phosphorylated residue} [cytoplasm]
Catalysed by: MAP2K1
References, PMID: 10438715

Step 65. Phosphorylation
Reaction: STAT5B => STAT5B {phosphorylated residue} [cytoplasm]
Catalysed by: JAK2
References, PMID: 10979953

Step 66. Phosphorylation
Reaction: ATXN2L => ATXN2L {phosphorylated residue} [cytoplasm]

Step 67. Phosphorylation
Reaction: FOXO3 => FOXO3 {O-phospho-threonine at 32, O-phospho-serine at 253} [Cyroplasm]
Catalysed by: AKT1
References, PMID: 11278373

Step 68. Phosphorylation
Reaction: MAPK3 => MAPK3 {phosphorylated residue} [cytoplasm]
Catalysed by: MAP2K2
References, PMID: 10438715

Step 69. Phosphorylation
Reaction: MAP2K1 => MAP2K1 {phosphorylated residue} [cytoplasm]
Catalysed by: BRAF
References, PMID: 11283246

Participating genes (11): ATXN2L, FOXO3, GAB1, JAK2, MAP2K1, MAPK1, MAPK3, MPL, SHC1, STAT3, STAT5B

Name of the pathway: Thrombopoietin
NetPath / Institute of Bioinformatics